COX7A2L (cytochrome c oxidase subunit VIIa polypeptide 2 like)
Signalling relations curated in SPIKE. Organism: Homo sapiens.

Interacts with: MAGEA11 (IP) [PMID 16189514]